Nfs1 (MGI:MGI:1316706)
Organism: Mus musculus
Type: Gene Ontology causal activity model

Other statements:
- Nfs1 (located in mitochondrial matrix) [direct assay: PMID 9738949]
- Nfs1 (located in mitochondrion (part of brain)) [high throughput direct assay: PMID 14651853]
- Nfs1 (located in mitochondrion (part of liver)) [high throughput direct assay: PMID 14651853]
- Nfs1 (located in mitochondrion (part of metanephros)) [high throughput direct assay: PMID 14651853]
- Nfs1 (located in mitochondrion) [direct assay: PMID 16787928]